3-oxoacyl-[acyl-carrier-protein] synthase 1 (fabB, PA1609); also called 3-oxoacyl-[acyl-carrier-protein] synthase I, Beta-ketoacyl-ACP synthase I, KAS I

Organism: Pseudomonas aeruginosa PAO1
Location: Cytoplasm
General function: Involved in catalytic activity
Specific function: Catalyzes the condensation reaction of fatty acid synthesis by the addition to an acyl acceptor of two carbons from malonyl-ACP. Specific for elongation from C-10 to unsaturated C-16 and C-18 fatty acids

Reactions:
Acetyl-[acyl-carrier protein] + Malonyl-[acyl-carrier protein] <=> Acetoacetyl-[acp] + Carbon dioxide + Acyl-carrier protein
Dodecanoyl-[acyl-carrier protein] + Malonyl-[acyl-carrier protein] <=> 3-Oxotetradecanoyl-[acp] + Carbon dioxide + Acyl-carrier protein
Butyryl-[acp] + Malonyl-[acyl-carrier protein] <=> 3-Oxohexanoyl-[acp] + Carbon dioxide + Acyl-carrier protein
Hexanoyl-[acp] + Malonyl-[acyl-carrier protein] <=> 3-Oxooctanoyl-[acp] + Carbon dioxide + Acyl-carrier protein
Octanoyl-[acp] + Malonyl-[acyl-carrier protein] <=> 3-Oxodecanoyl-[acp] + Carbon dioxide + Acyl-carrier protein
Decanoyl-[acp] + Malonyl-[acyl-carrier protein] <=> 3-Oxododecanoyl-[acp] + Carbon dioxide + Acyl-carrier protein
Tetradecanoyl-[acp] + Malonyl-[acyl-carrier protein] <=> 3-Oxohexadecanoyl-[acp] + Carbon dioxide + Acyl-carrier protein
Hexadecanoyl-[acp] + Malonyl-[acyl-carrier protein] <=> 3-Oxostearoyl-[acp] + Acyl-carrier protein + Carbon dioxide
Acyl-[acyl-carrier protein] + Malonyl-[acyl-carrier protein] <=> 3-Oxoacyl-[acyl-carrier protein] + Carbon dioxide + Acyl-carrier protein
a malonyl-[acp] + a malonyl-[acp] methyl ester + Hydrogen ion => Carbon dioxide + a holo-[acyl-carrier protein] + 3-Ketoglutaryl-[acp] methyl ester
cis-?3-decenoyl-ACP + Hydrogen ion + a malonyl-[acp] => Carbon dioxide + a holo-[acyl-carrier protein] + 3-oxo-cis-?5-dodecenoyl-[acp]?
cis-?5-dodecenoyl-[acp]? + Hydrogen ion + a malonyl-[acp] => a 3-oxo-cis-?7-tetradecenoyl-[acp]? + a holo-[acyl-carrier protein] + Carbon dioxide
trans-?3-cis-?7-tetradecenoyl-[acp] + Hydrogen ion + NADH => NAD + cis-?7-tetradecenoyl-[acp]?
cis-?7-tetradecenoyl-[acp]? + Hydrogen ion + a malonyl-[acp] => Carbon dioxide + a holo-[acyl-carrier protein] + 3-oxo-cis-?9-hexadecenoyl-[acp]?
2,3,4-saturated fatty acyl-[acp] + a malonyl-[acp] + Hydrogen ion => Carbon dioxide + a holo-[acyl-carrier protein] + 3-oxoacyl-[acp]?
butyryl-[acp] + Hydrogen ion + a malonyl-[acp] => a holo-[acyl-carrier protein] + Carbon dioxide + 3-oxo-hexanoyl-[acp]?
hexanoyl-[acyl-carrier-protein] + Hydrogen ion + a malonyl-[acp] => a holo-[acyl-carrier protein] + Carbon dioxide + 3-oxo-octanoyl-[acp]?
Octanoyl-[acyl-carrier protein] + Hydrogen ion + a malonyl-[acp] => a holo-[acyl-carrier protein] + 3-oxo-decanoyl-[acp]? + Carbon dioxide
decanoyl-[acp] + a malonyl-[acp] => a holo-[acyl-carrier protein] + Carbon dioxide + 3-oxo-dodecanoyl-[acp]?
dodecanoyl-[acp]? + Hydrogen ion + a malonyl-[acp] => a holo-[acyl-carrier protein] + Carbon dioxide + 3-oxo-myristoyl-[acp]?
trans tetradec-2-enoyl-[acp] + Hydrogen ion + NADH => NAD + myristoyl-[acp]
myristoyl-[acp] + Hydrogen ion + a malonyl-[acp] => a holo-[acyl-carrier protein] + Carbon dioxide + 3-oxo-palmitoyl-[acp]?
a malonyl-[acp] + Hydrogen ion => Carbon dioxide + an acetyl-[acp]
a malonyl-[acp] + Hydrogen ion + an acetyl-[acp] => Carbon dioxide + a holo-[acyl-carrier protein] + acetoacetyl-[acp]
Butyryl-ACP (n-C4:0ACP) + Hydrogen ion + Malonyl-[acyl-carrier protein] => 3 -Oxohexanoyl-[acyl-carrier protein] + acyl carrier protein + Carbon dioxide
Decanoyl-ACP (n-C10:0ACP) + Hydrogen ion + Malonyl-[acyl-carrier protein] => 3 -Oxododecanoyl-[acyl-carrier protein] + acyl carrier protein + Carbon dioxide
Hydrogen ion + Malonyl-[acyl-carrier protein] + Palmitoyl-ACP (n-C16:0ACP) => 3 -Oxooctadecanoyl-[acyl-carrier protein] + acyl carrier protein + Carbon dioxide
Acetyl-ACP + Hydrogen ion + Malonyl-[acyl-carrier protein] => acyl carrier protein + Acetoacetyl-ACP + Carbon dioxide
Dodecanoyl-ACP (n-C12:0ACP) + Hydrogen ion + Malonyl-[acyl-carrier protein] => 3 -Oxotetradecanoyl-[acyl-carrier protein] + acyl carrier protein + Carbon dioxide
Hydrogen ion + Hexanoyl-ACP (n-C6:0ACP) + Malonyl-[acyl-carrier protein] => 3 -Oxooctanoyl-[acyl-carrier protein] + acyl carrier protein + Carbon dioxide
Hydrogen ion + Malonyl-[acyl-carrier protein] + Myristoyl-ACP (n-C14:0ACP) => 3 -Oxohexadecanoyl-[acyl-carrier protein] + acyl carrier protein + Carbon dioxide
Hydrogen ion + Malonyl-[acyl-carrier protein] + Octanoyl-ACP (n-C8:0ACP) => 3 -Oxodecanoyl-[acyl-carrier protein] + acyl carrier protein + Carbon dioxide
cis-dec-3-enoyl-[acyl-carrier protein] (n-C10:1) + Hydrogen ion + Malonyl-[acyl-carrier protein] => 3 -oxo-cis-dodec-5-enoyl-[acyl-carrier protein] + acyl carrier protein + Carbon dioxide
cis-dodec-5-enoyl-[acyl-carrier protein] (n-C12:1) + Hydrogen ion + Malonyl-[acyl-carrier protein] => 3 -oxo-cis-myristol-7-eoyl-[acyl-carrier protein] + acyl carrier protein + Carbon dioxide
Hydrogen ion + Malonyl-[acyl-carrier protein] + cis-tetradec-7-enoyl-[acyl-carrier protein] (n-C14:1) => 3 -oxo-cis-palm-9-eoyl-[acyl-carrier protein] + acyl carrier protein + Carbon dioxide
Hydrogen ion + Malonyl-[acyl-carrier protein] => Acetyl-ACP + Carbon dioxide
Glutaryl-[acyl-carrier protein] methyl ester + Hydrogen ion + Malonyl-[acyl-carrier protein] => acyl carrier protein + Carbon dioxide + 3 -Oxo-pimeloyl-[acyl-carrier protein] methyl ester
Acyl-[acyl-carrier-protein] + malonyl-[acyl-carrier-protein] => 3-oxoacyl-[acyl-carrier-protein] + Carbon dioxide + [acyl-carrier-protein]
decanoyl-[acp] + a malonyl-[acp] => a holo-[acyl-carrier protein] + Carbon dioxide + 3-oxo-dodecanoyl-